Vitamin B2 (riboflavin) metabolism

Organism: Homo sapiens
Source: Reactome R-HSA-196843; GO: riboflavin metabolic process (GO:0006771)

Riboflavin (vitamin B2, E101) is an essential component for the cofactors FAD (flavin-adenine dinucleotide) and FMN (flavin mononucleotide). Together with NAD+ and NADP+, FAD and FMN are important hydrogen carriers and take part in more than 100 redox reactions involved in energy metabolism. Riboflavin is present in many vegetables and meat and during digestion, various flavoproteins from food are degraded and riboflavin is resorbed. The major degradation and excretion product in humans is riboflavin (Rivlin 1970).
References, PMID: 4915004

Part of: Metabolism of water-soluble vitamins and cofactors

Steps in order:

1. riboflavin(in) = riboflavin(out)
Inputs: RIB [extracellular region]
Outputs: RIB [cytosol]
Catalysed by: SLC52A1,2,3 [plasma membrane], riboflavin transmembrane transporter activity
Inhibitors (-): FMN [cytosol] | FAD(3-) [cytosol]
The water-soluble vitamin riboflavin (RIB, vitamin B2) is essential for normal cellular functions. Three human riboflavin transporters mediate the transport of RIB into cells and play an important role in RIB homeostasis. The transporters are assigned to a new sub-family of the SLC superfamily; SLC52A1, SLC52A2 and SLC52A3 (aka RFVT1, RFVT2 and RFVT3 respectively). Solute carrier family 52, riboflavin transporter, member 1 (SLC52A1, RFVT1) is widely expressed with highest expression in the testis, placenta and small intestine (Yonezawa et al. 2008). Solute carrier family 52, riboflavin transporter, member 2 (SLC52A2, RFVT2) is highly expressed in brain, foetal brain and salivary gland (Yao et al. 2010). Solute carrier family 52, riboflavin transporter, member 3 (SLC52A3, RFVT3) transports riboflavin (RIB) from the lumen into small intestine epithelial cells (Yoshimatsu et al. 2014). Activity is inhibited by riboflavin analogues such as flavin mononucleotide (FMN) and flavin adenine dinucleotide (FAD) (Yao et al. 2010). Defects in SLC52A3 cause Brown-Vialetto-Van Laere syndrome type 1 (BVVLS1; MIM:211530). BVVLS1 is a rare autosomal recessive neurologic disorder characterised by sensorineural hearing loss and a variety of cranial nerve palsies (Green et al. 2010). Defects in SLC52A3 also cause Fazio-Londe disease (FALOND; MIM:211500), a rare neurological disease characterised by progressive weakness of the muscles innervated by cranial nerves located at the lower brain stem (Bosch et al. 2011).
Where:
  RIB = riboflavin(1-)
  SLC52A1,2,3 = any of SLC52A1, SLC52A2, SLC52A3
References, PMID: 21110228, 20206331, 20463145, 24264046, 18632736
Followed by: step 2

2. RFK:Mg2+ phosphorylates RIB
Inputs: RIB + ATP
Outputs: ADP + FMN + H+
Location: cytosol
Catalysed by: RFK:Mg2+, riboflavin kinase activity (active unit: RFK) (EC 2.7.1.26)
Phosphorylation of riboflavin (RIB) results in the formation of the first cofactor, flavin mononucleotide (FMN). This reaction is catalyzed by riboflavin kinase (RFK), a cytosolic enzyme existing as a monomer. It utilizes either zinc or magnesium ions in the reaction.
Where:
  RFK:Mg2+ = complex of Mg2+, RFK
References, PMID: 12623014
Followed by: step 3

3. FLAD1 phosphorylates FMN
Inputs: FMN + ATP + H+
Outputs: FAD(3-) + PPi
Location: cytosol
Catalysed by: FLAD1, FMN adenylyltransferase activity (EC 2.7.7.2)
FMN can be phosphorylated and adenylated to produce the second cofactor from riboflavin origins, flavin adenine dinucleotide (FAD). The enzyme responsible , FMN adenylyltransferase (FLAD1 aka FAD synthase), is cytosolic and transfers a phosphate and an adenyl group from ATP to form FAD.
References, PMID: 16643857
Followed by: step 4

4. 2xENPP1 hydrolyzes FAD to FMN
Inputs: FAD(3-) + H2O
Outputs: AMP + FMN + 2 H+
Location: cytosol
Catalysed by: 2xENPP1 [plasma membrane], dinucleotide phosphatase activity (EC 3.6.1.9)
Phosphatase action on flavin adenine dinucleotide (FAD) can reform flavin mononucleotide (FMN). The enzyme performing the reaction is nucleotide pyrophosphatase (ENPP1) and it exists as a homodimer on the plasma membrane.
Where:
  2xENPP1 = complex of 2 ENPP1
References, PMID: 8001561
Followed by: step 3, step 5

5. 2xTRAP hydrolyzes FMN to RIB
Inputs: FMN + H2O
Outputs: RIB + Pi
Location: cytosol
Catalysed by: 2xTRAP, acid phosphatase activity (EC 3.1.3.2)
Cytosolic, homodimeric tartrate-resistant acid phosphatase type 5 (TRAP) catalyzes the hydrolysis of flavin mononucleotide (FMN) to yield riboflavin (RIB) and orthophosphate.
Where:
  2xTRAP = complex of 2 ACP5
References, PMID: 2775236
Followed by: step 2

Members (7): ACP5, ENPP1, FLAD1, RFK, SLC52A1, SLC52A2, SLC52A3